Pathway figure: RETRACTED: Lang-chuang-ding restores bone homeostasis in systemic lupus erythematosus associated osteoporosis by targeting NFKB signaling: a network pharmacology and experimental study
Paper: RETRACTED: Lang-chuang-ding restores bone homeostasis in systemic lupus erythematosus associated osteoporosis by targeting NF-κB signaling: a network pharmacology and experimental study. Huan Luo, et al. Front Endocrinol (Lausanne). 2025 Jul 30;16(NA). PMC12343237, F5
Candidate Homo sapiens genes, from OCR of the figure and alias matching: RUNX2, SP7, BTF3P11, TNFRSF11B, NFKB1, IL1A, IL1B, IL18, RELA, SYT1, GORASP1, WNK1, TNF, IL6

Caption: Schematic illustration of the proposed mechanism by which LCD ameliorates SLE-associated OP through modulation of the NF-κB signaling pathway-mediated inflammatory responses and bone remodeling dysregulation
